Organism: Caldicellulosiruptor bescii (strain ATCC BAA-1888 / DSM 6725 / KCTC 15123 / Z-1320) (Anaerocellum thermophilum)

Sub-pathway: AMP from ADP
Step 1 of 1: Adenylate kinase, gene adk (Athe_1725), UniProt B9MKG1, EC 2.7.4.3
  AMP + ATP = 2 ADP [RHEA:12973]
  Location: Cytoplasm
  Function: Catalyzes the reversible transfer of the terminal phosphate group between ATP and AMP. Plays an important role in cellular energy homeostasis and in adenine nucleotide metabolism.
  Evidence for the pathway: by sequence model

Sub-pathway: AMP from adenine
Step 1 of 1: Adenine phosphoribosyltransferase, gene apt (Athe_1952), UniProt B9ML31, EC 2.4.2.7
  AMP + diphosphate = 5-phospho-alpha-D-ribose 1-diphosphate + adenine [RHEA:16609]
  Location: Cytoplasm
  Evidence for the pathway: by sequence model

Pathway: AMP biosynthesis via salvage pathway (purine metabolism) in Caldicellulosiruptor bescii (strain ATCC BAA-1888 / DSM 6725 / KCTC 15123 / Z-1320) (Anaerocellum thermophilum).
